# GPI8, Gpi8p (Saccharomyces cerevisiae S288c)

Lipid-related gene in the LIPID MAPS Proteome Database (LMP007199). Gene ID 851931. UniProt P49018.

Synonyms: -
EC Number: 3.-.-.-
Function: Mediates GPI anchoring in the endoplasmic reticulum, by replacing a protein's C-terminal GPI attachment signal peptide with a pre-assembled GPI. During this transamidation reaction, the GPI transamidase forms a carbonyl intermediate with the substrate protein.
Pathway: Glycolipid biosynthesis; glycosylphosphatidylinositol- anchor biosynthesis.
Ptm: The disulfide bond between GPI8 and GPI16 is important for normal enzyme activity
Ptm: The disulfide bond between GPI8 and GPI16 is important for normal enzyme activity. {ECO:0000250}.
Similarity: Belongs to the peptidase C13 family
Similarity: Belongs to the peptidase C13 family. {ECO:0000305}.
Subcellular Location: Endoplasmic reticulum membrane; Single-pass type I membrane protein.
Subunit: Forms a complex with CDC91, GPI16, GPI17 and GAA1
Subunit: Forms a complex with CDC91, GPI16, GPI17 and GAA1. {ECO:0000269 PubMed:11598210}.
KEGG pathways: Glycosylphosphatidylinositol(GPI)-anchor biosynthesis; Metabolic pathways
GO function: cysteine-type endopeptidase activity (IEA); GPI-anchor transamidase activity (IMP)
GO process: attachment of GPI anchor to protein (IMP)
GO component: endoplasmic reticulum membrane (IDA); GPI-anchor transamidase complex (IDA); integral component of endoplasmic reticulum membrane (IDA)
Domains: GPI-anchor transamidase; Peptidase C13, legumain